juvenile hormone III
Apis mellifera, Comparative Toxicogenomics Database, MeSH C036585

Juvenile hormone III results in increased expression of mRNA:
- HEX110, HEX70A, HEX70B, HEX70C (PMID 20346164)
